Complex: Heterotrimeric G protein complex (GNAS-L, GNB3, GNG2)
Species: Homo sapiens
Database: CORUM
Description: GNAS is alternatively spliced, the variant in this complex is GNAS-L.
Synonyms: GNAS-L-GNB3-GNG2 complex; G protein alpha-beta-gamma trimer; G-protein alpha(s)-L-beta3-gamma2 complex
Functions: heterotrimeric G-protein complex; signal transduction; regulation of G protein-coupled receptor signaling pathway
Cell line: Sf9 cells
Purification: coimmunoprecipitation
Reference: PMID 25733868

Subunits (3):
- GNAS (GNAS complex locus): Guanine nucleotide-binding protein G(s) subunit alpha isoforms short
- GNB3 (G protein subunit beta 3): Guanine nucleotide-binding protein G(I)/G(S)/G(T) subunit beta-3
- GNG2 (G protein subunit gamma 2): Guanine nucleotide-binding protein G(I)/G(S)/G(O) subunit gamma-2
